MIR510 (microRNA 510)
Signalling relations curated in SPIKE. Organism: Homo sapiens.

Downstream: MIR510 inhibits (-) SPDEF. Luciferase activity assay [Findlay 2008, PMID 18922924]
Downstream: MIR510 inhibits (-) HTR3E. Luciferase activity assay [Kapeller 2008, PMID 18614545]